TNF-dependent signalling pathways mediated through TNFR1 and TNFR2
Human Tumour Necrosis Factor: Physiological and Pathological Roles in Placenta and Endometrium. S. Haider, et al. Placenta. ;30(2):111-123. PMC2974215, F2

TNF-dependent signalling pathways mediated through TNFR1 and TNFR2. Signalling of TNF through TNFR1 either results in formation of complex I and activation of NFκB (pathway 1) promoting inflammation, survival and differentiation or provokes cell death through complex II and activation of caspases (pathway 2). Recruitment of ASK-1 (pathway 3) induces JNK and AP-1 which in turn may initiate apoptosis or survival. TNFR2-dependent signalling may also promote cell death or survival through pathways 1 and 2, respectively, but also activate PI3K/AKT suppressing apoptosis and increasing promoting proliferation, migration and survival.

Automatic matches of the figure's words to Homo sapiens gene names (unchecked): TNF, TRAF2, FADD, TRADD
